Automatic matches of the figure's words to Homo sapiens gene names (unchecked): ICAM1, VCAM1, C2, VVS, C3, C5, C6

Caption: Pathophysiology and management of CVD. Certain genetic, behavioral, and environmental risk factors cause an increase in hydrostatic pressure in the lower-extremity saphenous and femoral veins, leading to venous reflux and valve dysfunction. Increased hydrostatic pressure also increases vein wall tension, leading to increases in MMPs, and could also cause EC injury, increased permeability, leukocyte infiltration, and increased levels of adhesion molecules, inflammatory cytokines, and ROS, leading to further increases in MMPs. Increased MMPs may cause VSM hyperpolarization and relaxation as well as ECM degradation, leading to vein wall dilation, valve dysfunction, and progressive increases in venous hydrostatic pressure (vicious cycle). Increased MMPs generally promote ECM degradation, particularly in atrophic regions. Other theories (indicated by dashed arrows) suggest a compensatory anti-inflammatory pathway involving prostaglandins and their receptors that leads to decreased MMPs and thereby ECM accumulation, particularly in hypertrophic regions of VVs. Persistent valve dysfunction and progressive vein wall dilation and tortuosity lead to different stages of CVD and CVI. Current therapies of CVD and CVI (presented in shaded arrows) include physical, pharmacological, and surgical approaches. Inhibitors of the activity or action of MMPs (also presented in shaded arrows) may provide potential tools for the management of CVD/CVI. 15d-PGJ2, 15-deoxy-delta-12,14-prostaglandin J2; mPGES-1, membrane-associated prostaglandin E synthase-1; 15-PGDH, 15-hydroxyprostaglandin dehydrogenase; VCAM-1, vascular cell adhesion molecule-1.
Paper: Matrix Metalloproteinases as Regulators of Vein Structure and Function: Implications in Chronic Venous Disease. Elisabeth MacColl, et al. J Pharmacol Exp Ther. 2015 Dec;355(3):410-428. PMC4658486, F4
Pathway figure: Pathophysiology and management of CVD
